tgfbr2b (ZFIN:ZDB-GENE-980526-375)
Organism: Danio rerio
Type: Gene Ontology causal activity model

Annotated activities:
- tgfbr2b acts causally upstream of or within hematopoietic stem cell differentiation [genetic interaction: PMID 27499523]